Oils, Volatile (part 1 of 2)
Homo sapiens, Comparative Toxicogenomics Database, MeSH D009822

Oils, Volatile results in increased expression of mRNA:
- CYP11A1, CYP17A1, CYP19A1, CYP3A7, HSD17B1, HSD17B4, HSD3B1, HSD3B2, SULT2A1 (PMID 31425786)
- ABCB1, CYP2B6, CYP3A4, NR1I2 (PMID 30071242)

Oils, Volatile binds to protein:
- CNR2, OPRD1, OPRK1, OPRM1 (PMID 28850077)

Oils, Volatile affects the expression of mRNA:
- AKR1C3, STAR (PMID 31425786)

Oils, Volatile results in increased expression of protein:
- IL10 (PMID 24934659)

Oils, Volatile affects the localization of protein:
- PRKCD (PMID 23941771)

Oils, Volatile results in increased activity of protein:
- TRPV1 (PMID 20686244)

Interactions in context:
- [ginger extract results in increased abundance of Oils, Volatile] inhibits the reaction [bisphenol A results in decreased expression of ACTA1 protein] (PMID 33376534)
- [ginger extract results in increased abundance of Oils, Volatile] inhibits the reaction [bisphenol A results in decreased expression of ACTB protein] (PMID 33376534)
- [ginger extract results in increased abundance of Oils, Volatile] which results in decreased expression of ACTB protein (PMID 33376534)
- [[ginger extract results in increased abundance of Oils, Volatile] which co-treated with bisphenol A] affects the expression of ACTBL2 protein (PMID 33376534)
- [ginger extract results in increased abundance of Oils, Volatile] inhibits the reaction [bisphenol A results in decreased expression of ACTN1 protein] (PMID 33376534)
- [ginger extract results in increased abundance of Oils, Volatile] which results in increased expression of ACTN1 protein (PMID 33376534)
- [[ginger extract results in increased abundance of Oils, Volatile] which co-treated with bisphenol A] affects the expression of ACTN3 protein (PMID 33376534)
- [ginger extract results in increased abundance of Oils, Volatile] which results in decreased expression of ACTR1B protein (PMID 33376534)
- [[ginger extract results in increased abundance of Oils, Volatile] which co-treated with bisphenol A] affects the expression of ADCY6 protein (PMID 33376534)
- [ginger extract results in increased abundance of Oils, Volatile] inhibits the reaction [bisphenol A results in decreased expression of AFAP1L1 protein] (PMID 33376534)
- [[ginger extract results in increased abundance of Oils, Volatile] which co-treated with bisphenol A] affects the expression of AIFM1 protein (PMID 33376534)
- [ginger extract results in increased abundance of Oils, Volatile] inhibits the reaction [bisphenol A results in decreased expression of AIFM2 protein] (PMID 33376534)
- [[ginger extract results in increased abundance of Oils, Volatile] which co-treated with bisphenol A] affects the expression of AK2 protein (PMID 33376534)
- [ginger extract results in increased abundance of Oils, Volatile] which results in decreased expression of AK2 protein (PMID 33376534)
- [[ginger extract results in increased abundance of Oils, Volatile] which co-treated with bisphenol A] affects the expression of ANKRD28 protein (PMID 33376534)
- [[ginger extract results in increased abundance of Oils, Volatile] which co-treated with bisphenol A] affects the expression of ANKRD31 protein (PMID 33376534)
- [ginger extract results in increased abundance of Oils, Volatile] inhibits the reaction [bisphenol A results in increased expression of APOD protein] (PMID 33376534)
- [ginger extract results in increased abundance of Oils, Volatile] which results in increased expression of APOE protein (PMID 33376534)
- [ginger extract results in increased abundance of Oils, Volatile] inhibits the reaction [bisphenol A results in increased expression of APOM protein] (PMID 33376534)
- Oils, Volatile inhibits the reaction [APP protein modified form binds to APP protein modified form] (PMID 28915354)
- Oils, Volatile inhibits the reaction [[APP protein modified form binds to APP protein modified form] which results in increased susceptibility to Serotonin] (PMID 28915354)
- [ginger extract results in increased abundance of Oils, Volatile] inhibits the reaction [bisphenol A results in decreased expression of ARAP1 protein] (PMID 33376534)
- [ginger extract results in increased abundance of Oils, Volatile] which results in decreased expression of ARFGAP2 protein (PMID 33376534)
- [ginger extract results in increased abundance of Oils, Volatile] inhibits the reaction [bisphenol A results in increased expression of ARFGAP3 protein] (PMID 33376534)
- [ginger extract results in increased abundance of Oils, Volatile] inhibits the reaction [bisphenol A results in decreased expression of ARFGEF1 protein] (PMID 33376534)
- [[ginger extract results in increased abundance of Oils, Volatile] which co-treated with bisphenol A] affects the expression of ARFGEF2 protein (PMID 33376534)
- [ginger extract results in increased abundance of Oils, Volatile] which results in decreased expression of ARID3A protein (PMID 33376534)
- [[ginger extract results in increased abundance of Oils, Volatile] which co-treated with bisphenol A] affects the expression of ARRDC1 protein (PMID 33376534)
- [[ginger extract results in increased abundance of Oils, Volatile] which co-treated with bisphenol A] affects the expression of ATAD2 protein (PMID 33376534)
- [ginger extract results in increased abundance of Oils, Volatile] inhibits the reaction [bisphenol A results in decreased expression of ATL2 protein] (PMID 33376534)
- [ginger extract results in increased abundance of Oils, Volatile] inhibits the reaction [bisphenol A results in decreased expression of ATP10B protein] (PMID 33376534)
- [ginger extract results in increased abundance of Oils, Volatile] inhibits the reaction [bisphenol A results in increased expression of ATP5F1E protein] (PMID 33376534)
- [ginger extract results in increased abundance of Oils, Volatile] inhibits the reaction [bisphenol A results in increased expression of ATP5MF-PTCD1 protein] (PMID 33376534)
- [ginger extract results in increased abundance of Oils, Volatile] inhibits the reaction [bisphenol A results in increased expression of ATP5MJ protein] (PMID 33376534)
- [ginger extract results in increased abundance of Oils, Volatile] inhibits the reaction [bisphenol A results in decreased expression of ATP8 protein] (PMID 33376534)
- [[ginger extract results in increased abundance of Oils, Volatile] which co-treated with bisphenol A] affects the expression of B4GALT3 protein (PMID 33376534)
- [[ginger extract results in increased abundance of Oils, Volatile] which co-treated with bisphenol A] affects the expression of B4GAT1 protein (PMID 33376534)
- [[ginger extract results in increased abundance of Oils, Volatile] which co-treated with bisphenol A] affects the expression of BAK1 protein (PMID 33376534)
- [[ginger extract results in increased abundance of Oils, Volatile] which co-treated with bisphenol A] affects the expression of BASP1 protein (PMID 33376534)
- [ginger extract results in increased abundance of Oils, Volatile] inhibits the reaction [bisphenol A results in decreased expression of BMPR1A protein] (PMID 33376534)
- [ginger extract results in increased abundance of Oils, Volatile] inhibits the reaction [bisphenol A results in increased expression of BRD9 protein] (PMID 33376534)
- [ginger extract results in increased abundance of Oils, Volatile] inhibits the reaction [bisphenol A results in decreased expression of C4A protein] (PMID 33376534)
- [ginger extract results in increased abundance of Oils, Volatile] which results in decreased expression of C5AR2 protein (PMID 33376534)
- [[ginger extract results in increased abundance of Oils, Volatile] which co-treated with bisphenol A] affects the expression of C9 protein (PMID 33376534)
- [ginger extract results in increased abundance of Oils, Volatile] inhibits the reaction [bisphenol A results in decreased expression of CCDC12 protein] (PMID 33376534)
- [ginger extract results in increased abundance of Oils, Volatile] inhibits the reaction [bisphenol A results in decreased expression of CCDC22 protein] (PMID 33376534)
- [ginger extract results in increased abundance of Oils, Volatile] which results in increased expression of CCDC97 protein (PMID 33376534)
- Oils, Volatile inhibits the reaction [[Tetradecanoylphorbol Acetate co-treated with Calcimycin] results in increased expression of CD69 protein] (PMID 23941771)
- [[ginger extract results in increased abundance of Oils, Volatile] which co-treated with bisphenol A] affects the expression of CDCA5 protein (PMID 33376534)
- [asarum oil results in increased abundance of Oils, Volatile] inhibits the reaction [Particulate Matter results in decreased expression of CDH1 protein] (PMID 35335934)
- [asarum oil results in increased abundance of Oils, Volatile] inhibits the reaction [Particulate Matter results in increased expression of CDH2 protein] (PMID 35335934)
- [ginger extract results in increased abundance of Oils, Volatile] which results in decreased expression of CDK13 protein (PMID 33376534)
- [ginger extract results in increased abundance of Oils, Volatile] which results in increased expression of CHCHD10 protein (PMID 33376534)
- [[ginger extract results in increased abundance of Oils, Volatile] which co-treated with bisphenol A] affects the expression of CKM protein (PMID 33376534)
- [[ginger extract results in increased abundance of Oils, Volatile] which co-treated with bisphenol A] affects the expression of CNOT11 protein (PMID 33376534)
- [ginger extract results in increased abundance of Oils, Volatile] inhibits the reaction [bisphenol A results in increased expression of COA3 protein] (PMID 33376534)
- [ginger extract results in increased abundance of Oils, Volatile] inhibits the reaction [bisphenol A results in increased expression of COA7 protein] (PMID 33376534)
- [[ginger extract results in increased abundance of Oils, Volatile] which co-treated with bisphenol A] affects the expression of COG7 protein (PMID 33376534)
- [[ginger extract results in increased abundance of Oils, Volatile] which co-treated with bisphenol A] affects the expression of COL1A1 protein (PMID 33376534)
- [[ginger extract results in increased abundance of Oils, Volatile] which co-treated with bisphenol A] affects the expression of CORO1A protein (PMID 33376534)
- [ginger extract results in increased abundance of Oils, Volatile] inhibits the reaction [bisphenol A results in increased expression of COX2 protein] (PMID 33376534)
- [ginger extract results in increased abundance of Oils, Volatile] which results in decreased expression of COX6A1 protein (PMID 33376534)
- [[ginger extract results in increased abundance of Oils, Volatile] which co-treated with bisphenol A] affects the expression of CRBN protein (PMID 33376534)
- [[ginger extract results in increased abundance of Oils, Volatile] which co-treated with bisphenol A] affects the expression of CSNK1G3 protein (PMID 33376534)
- NR1I2 protein affects the reaction [Oils, Volatile results in increased expression of CYP3A4 mRNA] (PMID 30071242)
- [ginger extract results in increased abundance of Oils, Volatile] inhibits the reaction [bisphenol A results in decreased expression of CYTB protein] (PMID 33376534)
- [ginger extract results in increased abundance of Oils, Volatile] inhibits the reaction [bisphenol A results in increased expression of DARS2 protein] (PMID 33376534)
- [ginger extract results in increased abundance of Oils, Volatile] inhibits the reaction [bisphenol A results in decreased expression of DDX49 protein] (PMID 33376534)
- [[ginger extract results in increased abundance of Oils, Volatile] which co-treated with bisphenol A] affects the expression of DDX52 protein (PMID 33376534)
- [ginger extract results in increased abundance of Oils, Volatile] which results in increased expression of DERL2 protein (PMID 33376534)
- [ginger extract results in increased abundance of Oils, Volatile] inhibits the reaction [bisphenol A results in decreased expression of DHX16 protein] (PMID 33376534)
- [[ginger extract results in increased abundance of Oils, Volatile] which co-treated with bisphenol A] affects the expression of DHX37 protein (PMID 33376534)
- [[ginger extract results in increased abundance of Oils, Volatile] which co-treated with bisphenol A] affects the expression of DIABLO protein (PMID 33376534)
- [[ginger extract results in increased abundance of Oils, Volatile] which co-treated with bisphenol A] affects the expression of DMBT1 protein (PMID 33376534)
- [ginger extract results in increased abundance of Oils, Volatile] inhibits the reaction [bisphenol A results in decreased expression of DNAH10 protein] (PMID 33376534)
- [ginger extract results in increased abundance of Oils, Volatile] inhibits the reaction [bisphenol A results in increased expression of DNAH17 protein] (PMID 33376534)
- [[ginger extract results in increased abundance of Oils, Volatile] which co-treated with bisphenol A] affects the expression of DYNC1I2 protein (PMID 33376534)
- [ginger extract results in increased abundance of Oils, Volatile] inhibits the reaction [bisphenol A results in increased expression of ELOF1 protein] (PMID 33376534)
- [[ginger extract results in increased abundance of Oils, Volatile] which co-treated with bisphenol A] affects the expression of EPS8L2 protein (PMID 33376534)
- [ginger extract results in increased abundance of Oils, Volatile] which results in increased expression of ERCC6 protein (PMID 33376534)
- [[ginger extract results in increased abundance of Oils, Volatile] which co-treated with bisphenol A] affects the expression of ERG28 protein (PMID 33376534)
- [[ginger extract results in increased abundance of Oils, Volatile] which co-treated with bisphenol A] affects the expression of ETFA protein (PMID 33376534)
- [ginger extract results in increased abundance of Oils, Volatile] inhibits the reaction [bisphenol A results in increased expression of EXTL2 protein] (PMID 33376534)
- [ginger extract results in increased abundance of Oils, Volatile] which results in decreased expression of F2 protein (PMID 33376534)
- [ginger extract results in increased abundance of Oils, Volatile] inhibits the reaction [bisphenol A results in increased expression of F5 protein] (PMID 33376534)
- [ginger extract results in increased abundance of Oils, Volatile] which results in decreased expression of FBLN1 protein (PMID 33376534)
- [ginger extract results in increased abundance of Oils, Volatile] inhibits the reaction [bisphenol A results in increased expression of FGB protein] (PMID 33376534)
- [ginger extract results in increased abundance of Oils, Volatile] inhibits the reaction [bisphenol A results in increased expression of FGFR1OP2 protein] (PMID 33376534)
- [[ginger extract results in increased abundance of Oils, Volatile] which co-treated with bisphenol A] affects the expression of FKBP14 protein (PMID 33376534)
- [asarum oil results in increased abundance of Oils, Volatile] inhibits the reaction [Particulate Matter results in increased expression of FN1 protein] (PMID 35335934)
- [[ginger extract results in increased abundance of Oils, Volatile] which co-treated with bisphenol A] affects the expression of GMPR2 protein (PMID 33376534)
- [ginger extract results in increased abundance of Oils, Volatile] inhibits the reaction [bisphenol A results in increased expression of GPX3 protein] (PMID 33376534)
- [ginger extract results in increased abundance of Oils, Volatile] inhibits the reaction [bisphenol A results in increased expression of GTF2H4 protein] (PMID 33376534)
- [ginger extract results in increased abundance of Oils, Volatile] inhibits the reaction [bisphenol A results in decreased expression of GTF3C1 protein] (PMID 33376534)
- [ginger extract results in increased abundance of Oils, Volatile] which results in increased expression of GUSB protein (PMID 33376534)
- [ginger extract results in increased abundance of Oils, Volatile] inhibits the reaction [bisphenol A results in decreased expression of GYPC protein] (PMID 33376534)
- [ginger extract results in increased abundance of Oils, Volatile] inhibits the reaction [bisphenol A results in increased expression of H2AC21 protein] (PMID 33376534)
- [[ginger extract results in increased abundance of Oils, Volatile] which co-treated with bisphenol A] affects the expression of HAUS5 protein (PMID 33376534)
- [[ginger extract results in increased abundance of Oils, Volatile] which co-treated with bisphenol A] affects the expression of HAUS8 protein (PMID 33376534)
- [[ginger extract results in increased abundance of Oils, Volatile] which co-treated with bisphenol A] affects the expression of HBD protein (PMID 33376534)
- [[ginger extract results in increased abundance of Oils, Volatile] which co-treated with bisphenol A] affects the expression of HERC4 protein (PMID 33376534)
- [ginger extract results in increased abundance of Oils, Volatile] which results in decreased expression of HFE protein (PMID 33376534)
- [[ginger extract results in increased abundance of Oils, Volatile] which co-treated with bisphenol A] affects the expression of HMGN1 protein (PMID 33376534)
- [[ginger extract results in increased abundance of Oils, Volatile] which co-treated with bisphenol A] affects the expression of HNRNPH1 protein (PMID 33376534)
- [[ginger extract results in increased abundance of Oils, Volatile] which co-treated with bisphenol A] affects the expression of HNRNPH3 protein (PMID 33376534)
- [ginger extract results in increased abundance of Oils, Volatile] inhibits the reaction [bisphenol A results in decreased expression of HNRNPL protein] (PMID 33376534)
- [[ginger extract results in increased abundance of Oils, Volatile] which co-treated with bisphenol A] affects the expression of HPS3 protein (PMID 33376534)
- [ginger extract results in increased abundance of Oils, Volatile] inhibits the reaction [bisphenol A results in increased expression of HSPE1 protein] (PMID 33376534)
- [ginger extract results in increased abundance of Oils, Volatile] inhibits the reaction [bisphenol A results in decreased expression of IGF2 protein] (PMID 33376534)
- Oils, Volatile inhibits the reaction [[Tetradecanoylphorbol Acetate co-treated with Calcimycin] results in increased expression of and results in increased secretion of IL2 protein] (PMID 23941771)
- Oils, Volatile inhibits the reaction [[Tetradecanoylphorbol Acetate co-treated with Calcimycin] results in increased expression of IL2 mRNA] (PMID 23941771)
- [ginger extract results in increased abundance of Oils, Volatile] inhibits the reaction [bisphenol A results in decreased expression of INIP protein] (PMID 33376534)
- [ginger extract results in increased abundance of Oils, Volatile] inhibits the reaction [bisphenol A results in decreased expression of INTS8 protein] (PMID 33376534)
- [[ginger extract results in increased abundance of Oils, Volatile] which co-treated with bisphenol A] affects the expression of IPO13 protein (PMID 33376534)
- [ginger extract results in increased abundance of Oils, Volatile] inhibits the reaction [bisphenol A results in decreased expression of IQGAP3 protein] (PMID 33376534)
- [[ginger extract results in increased abundance of Oils, Volatile] which co-treated with bisphenol A] affects the expression of ITIH2 protein (PMID 33376534)
- [[ginger extract results in increased abundance of Oils, Volatile] which co-treated with bisphenol A] affects the expression of ITPRIP protein (PMID 33376534)
- [[ginger extract results in increased abundance of Oils, Volatile] which co-treated with bisphenol A] affects the expression of KDELR1 protein (PMID 33376534)
- [[ginger extract results in increased abundance of Oils, Volatile] which co-treated with bisphenol A] affects the expression of KDM1A protein (PMID 33376534)
- [[ginger extract results in increased abundance of Oils, Volatile] which co-treated with bisphenol A] affects the expression of KEAP1 protein (PMID 33376534)
- [[ginger extract results in increased abundance of Oils, Volatile] which co-treated with bisphenol A] affects the expression of KHDRBS1 protein (PMID 33376534)
- [ginger extract results in increased abundance of Oils, Volatile] inhibits the reaction [bisphenol A results in decreased expression of LAMTOR2 protein] (PMID 33376534)
- [ginger extract results in increased abundance of Oils, Volatile] inhibits the reaction [bisphenol A results in decreased expression of LDLRAP1 protein] (PMID 33376534)
- [ginger extract results in increased abundance of Oils, Volatile] inhibits the reaction [bisphenol A results in increased expression of LETMD1 protein] (PMID 33376534)
- [ginger extract results in increased abundance of Oils, Volatile] inhibits the reaction [bisphenol A results in decreased expression of LRRFIP2 protein] (PMID 33376534)
- [ginger extract results in increased abundance of Oils, Volatile] inhibits the reaction [bisphenol A results in increased expression of LUC7L protein] (PMID 33376534)
- [ginger extract results in increased abundance of Oils, Volatile] inhibits the reaction [bisphenol A results in decreased expression of LY6K protein] (PMID 33376534)
- [ginger extract results in increased abundance of Oils, Volatile] which results in decreased expression of LY6K protein (PMID 33376534)
- [ginger extract results in increased abundance of Oils, Volatile] which results in decreased expression of MACROH2A2 protein (PMID 33376534)
- [[ginger extract results in increased abundance of Oils, Volatile] which co-treated with bisphenol A] affects the expression of MAFG protein (PMID 33376534)
- [ginger extract results in increased abundance of Oils, Volatile] which results in decreased expression of MAP1LC3B2 protein (PMID 33376534)
- [[ginger extract results in increased abundance of Oils, Volatile] which co-treated with bisphenol A] affects the expression of MAVS protein (PMID 33376534)
- [ginger extract results in increased abundance of Oils, Volatile] which results in decreased expression of MAZ protein (PMID 33376534)
- [[ginger extract results in increased abundance of Oils, Volatile] which co-treated with bisphenol A] affects the expression of ME3 protein (PMID 33376534)
- [[ginger extract results in increased abundance of Oils, Volatile] which co-treated with bisphenol A] affects the expression of MEAF6 protein (PMID 33376534)
- [[ginger extract results in increased abundance of Oils, Volatile] which co-treated with bisphenol A] affects the expression of MED21 protein (PMID 33376534)
- [[ginger extract results in increased abundance of Oils, Volatile] which co-treated with bisphenol A] affects the expression of MED28 protein (PMID 33376534)
- [[ginger extract results in increased abundance of Oils, Volatile] which co-treated with bisphenol A] affects the expression of MGAT1 protein (PMID 33376534)
- [ginger extract results in increased abundance of Oils, Volatile] which results in increased expression of MGMT protein (PMID 33376534)
- [[ginger extract results in increased abundance of Oils, Volatile] which co-treated with bisphenol A] affects the expression of MICOS10 protein (PMID 33376534)
- [ginger extract results in increased abundance of Oils, Volatile] inhibits the reaction [bisphenol A results in increased expression of MIF protein] (PMID 33376534)
